A proposed schematic representation of Mn-dependent adaptive and toxic response pathways
Transcriptome Analysis Reveals Distinct Responses to Physiologic versus Toxic Manganese Exposure in Human Neuroblastoma Cells. Jolyn Fernandes, et al. Front Genet. 2019;10:676. PMC6668488, Figure 7

A proposed schematic representation of Mn-dependent adaptive and toxic response pathways. Adaptive (left), human neuronal cells (SH-SY5Y) exposed to physiological Mn resulted in enrichment of protein secretion pathway by increasing gene expression for Golgi-residing proteins—BET1, ADAM10, and ARFGAP3. BET1 participates in vesicular transport from the endoplasmic reticulum (ER) to the Golgi complex thereby participating in protein transport and processing. ADAM10 has α-secretase activity in the neurons for proteolytic processing of the amyloid precursor proteins, thereby preventing accumulation of unwanted proteins. ARFGAP3 is a GTPase-activating protein that regulates the early secretory pathway of proteins. The protein secretion pathway plays an important role in Mn sequestration and maintaining cellular homeostasis, thus promoting cell survival that could protect against neurological diseases. Toxic (right), cells exposed to toxic Mn disrupts energy metabolism by enrichment in oxidative phosphorylation pathway involving genes that participate in energy metabolism—ATP6V1H, NDUFAF5, and FABP5. ATP6V1H is a gene in the oxidative phosphorylation pathway that couples ATPase activity to proton flow and mediates acidification of intracellular organelles. NDUFAF5 is a gene that is extremely essential in complex I assembly, which is required for the function of the mitochondrial electron transport chain. FABP5 is gene that regulates lipid metabolism by binding to long-chain fatty acids specifically and transporting them. Disruption in cellular and mitochondrial energy metabolism along with oxidative stress could lead to impending cell death and inability to recover. This combination could eventually be detrimental and result in Mn toxicity and neurological diseases.

Candidate Homo sapiens genes, from OCR of the figure and alias matching: ADAM10, NDUFAF5, BET1, ARFGAP3, ATP6V1H, FABP5
